Source: MetaCyc pathway diagram

Processes:
1. (2E,6E)-farnesyl diphosphate + IPP => di-trans, poly-cis-polyprenyl diphosphate (C80) + diphosphate
   catalysed by: dehydrodolichyl diphosphate synthase complex (YDL193W, YBR002C); dehydrodolichyl diphosphate syntase complex (YDL193W, YMR101C)
2. di-trans, poly-cis-polyprenyl diphosphate (C80) + H2O => diphosphate + a di-trans, poly-cis-polyprenol
3. a di-trans, poly-cis-polyprenol + H+ + NADPH => NADP+ + a dolichol
   catalysed by: polyprenol reductase
4. CTP + a dolichol => a dolichyl phosphate + H+ + CDP
   catalysed by: YMR013C [endoplasmic reticulum]

The pathway described above is: dolichol and dolichyl phosphate biosynthesis

Identifier: PWY-6129
